# PreQ1 regulon

Organism: Clostridium tetani E88
Source: RegPrecise 3
Regulator type: RNA regulatory element
Size: 1 genes in 1 operons
Method: comparative genomics reconstruction; positions are relative to the first gene's start codon

Regulated operons:
Operon queT
  Element: TATGGACAGTTCGTA... at -52 (score 26.1)
  queT (CTC02339): Substrate-specific component QueT (COG4708) of predicted queuosine-regulated ECF transporter

Biological process: Queuosine biosynthesis
Effector: Pre-queuosine1
Regulator family: RF00522
Regulog: PreQ1 - Clostridiaceae
